Organism: Leptospira biflexa serovar Patoc (strain Patoc 1 / Ames)

Sub-pathway: protoheme from protoporphyrin-IX
Step 1 of 1: Ferrochelatase, gene hemH (LBF_1123), UniProt B0SF60, EC 4.98.1.1
  heme b + 2 H(+) = protoporphyrin IX + Fe(2+) [RHEA:22584]
  Location: Cytoplasm
  Function: Catalyzes the ferrous insertion into protoporphyrin IX.
  Evidence for the pathway: by sequence model

Pathway: protoheme biosynthesis (porphyrin-containing compound metabolism) in Leptospira biflexa serovar Patoc (strain Patoc 1 / Ames).
